Pathway figure: A typical MetaCyc pathway diagram
Paper: A Survey of Metabolic Databases Emphasizing the MetaCyc Family. Peter D. Karp, et al. Arch Toxicol. ;85(9):1015-1033. PMC3352032, F1

Caption: A typical MetaCyc pathway diagram. Commentary and other data that is included in the pathway page are not shown.
